Rlig1 (MGI:MGI:1921197)
Organism: Mus musculus
Type: Gene Ontology causal activity model

Annotated activities:
- Rlig1 acts causally upstream of or within hematopoietic progenitor cell differentiation [PMID 24029230]
- Rlig1 has no recorded molecular function [GO_REF:0000015]
Other statements:
- Rlig1 has no recorded location [GO_REF:0000015]